Candidate Homo sapiens genes, from OCR of the figure and alias matching: MAP3K7, STRADB, CAB39, CAMKK2, FASN, OXSM, CBR4, HSD17B8, ACACA, HTD2, MECR, OLAH

Caption: The ASF axis and its regulated hepatic DNL process. A: The ASF axis constitutes the core regulatory pathway governing hepatic lipid metabolism. Phosphorylated AMPK modulates the nuclear translocation of SREBP1, thereby regulating the expression of FASN and subsequent DNL processes, which is critical for maintaining hepatic lipid homeostasis. B: DNL refers to the process by which hepatocytes (as well as adipose tissue) convert excess non-lipid precursors such as carbohydrates into fatty acids. These fatty acids can ultimately be synthesized into triglycerides for storage. Notably, the excess accumulation of long-chain fatty acids, typified by hexadecanoic acid, exhibits potential lipotoxicity. ASF: AMPK-SREBP1-FASN; AMPK: AMP-activated protein kinase; Acaca: Acetyl-CoA carboxylase alpha; Cab39: Calcium binding protein 39; Camkk2: Calcium/calmodulin dependent protein kinase kinase 2; Cbr4: Carbonyl reductase 4; DNL: De Novo Lipogenesis; FASN: Fatty acid synthase; Hsd17b8: Hydroxysteroid 17-beta dehydrogenase 8; Htd2: Hydroxyacyl-thioester dehydratase type 2; Irs1: Insulin receptor substrate 1; LKB1: Liver kinase B1; MAP3K7: Mitogen-activated protein kinase kinase kinase 7 ; Mcat: Malonyl CoA: ACP acyltransferase (mitochondrial); Mecr: Mitochondrial trans-2-enoyl-CoA reductase; Olah: Oleoyl-ACP hydrolase; Oxsm: 3-Oxoacyl-ACP synthase, mitochondrial; Pdpk1: 3-Phosphoinositide dependent protein kinase-1; PI3K: Phosphoinositide 3-kinase; Pkcl: Protein kinase C iota; Srebp1: Sterol regulatory element-binding protein 1; Stradb: STE20-related kinase adaptor beta
Paper: Dysregulation of the AMPK-SREBP1-FASN axis in MASLD: driving a vicious cycle of lipotoxicity and metabolic-immune crosstalk. Qiqi Zhao, et al. Lipids Health Dis. 2026;25(NA). PMC12918582, F1
Pathway figure: ASF axis and its regulated hepatic DNL process
